(14S,15S)-dihydroxy-(5Z,8Z,11Z)-eicosatrienoate (cpd37780) in ModelSEED biochemistry

formula C20H33O4, charge -1; SMILES CCCCC[C@H](O)[C@@H](O)C/C=C\C/C=C\C/C=C\CCCC(=O)[O-]; InChIKey SYAWGTIVOGUZMM-UMIKWQAVSA-M

Synonyms: (14S,15S)-DHET(1-); (14S,15S)-dihydroxy-(5Z,8Z,11Z)-icosatrienoate; (5Z,8Z,11Z,14S,15S)-14,15-dihydroxyeicosatrienoate; (5Z,8Z,11Z,14S,15S)-14,15-dihydroxyicosa-5,8,11-trienoate

ChEBI 138006

Formed in:
- H2O + (14S,15R)-epoxy-(5Z,8Z,11Z)-eicosatrienoate <=> (14S,15S)-dihydroxy-(5Z,8Z,11Z)-eicosatrienoate (rxn53615)
- H2O + (14R,15S)-epoxy-(5Z,8Z,11Z)-eicosatrienoate <=> (14S,15S)-dihydroxy-(5Z,8Z,11Z)-eicosatrienoate (rxn54409)